Pathway figure: Synthesis of the Prins-Pinacol Precursors rac-18 and rac-19
Paper: Identification of an Unexpected 2-Oxonia[3,3]sigmatropic Rearrangement/Aldol Pathway in the Formation of Oxacyclic Rings. Total Synthesis of (+)-Aspergillin PZ. Stephen M. Canham, et al. Tetrahedron. 2011 Dec 23;67(51):9837-9843. PMC3327308, S3
